References for The calciquestrin (CASQ) Family (TC 8.A.88)
==========================================================

Chen, W. and M. Kudryashev. (2020). Structure of RyR1 in native membranes. EMBO Rep 21: e49891.
Fan, X.X., Z. Liu, H. Yu, X. Huang, C. Song, X. Guo, and S.Q. Wang. (2022). A non-transmembrane channel formed by Ca2+-bound calsequestrin-2. J Gen Physiol 154:.
Guerra, C. and M. Molinari. (2020). Thioredoxin-Related Transmembrane Proteins: TMX1 and Little Brothers TMX2, TMX3, TMX4 and TMX5. Cells 9:.
Haugstetter, J., T. Blicher, and L. Ellgaard. (2005). Identification and characterization of a novel thioredoxin-related transmembrane protein of the endoplasmic reticulum. J. Biol. Chem. 280: 8371-8380.
Ihara, M., S. Furutani, S. Shigetou, S. Shimada, K. Niki, Y. Komori, M. Kamiya, W. Koizumi, L. Magara, M. Hikida, A. Noguchi, D. Okuhara, Y. Yoshinari, S. Kondo, H. Tanimoto, R. Niwa, D.B. Sattelle, and K. Matsuda. (2020). Cofactor-enabled functional expression of fruit fly, honeybee, and bumblebee nicotinic receptors reveals picomolar neonicotinoid actions. Proc. Natl. Acad. Sci. USA 117: 16283-16291.
Lee, S., Y. Shin, K. Kim, Y. Song, Y. Kim, and S.W. Kang. (2020). Protein Translocation Acquires Substrate Selectivity Through ER Stress-Induced Reassembly of Translocon Auxiliary Components. Cells 9:.
Sanchez, E.J., K.M. Lewis, B.R. Danna, and C. Kang. (2012). High-capacity Ca2+ binding of human skeletal calsequestrin. J. Biol. Chem. 287: 11592-11601.
Zhang, L., L. Wang, S. Li, J. Xue, and D. Luo. (2016). Calsequestrin-1 Regulates Store-Operated Ca2+ Entry by Inhibiting STIM1 Aggregation. Cell Physiol Biochem 38: 2183-2193.
Zhang, W., Y. Tang, P. Yang, Y. Chen, Z. Xu, C. Qi, H. Huang, R. Liu, H. Qin, H. Ke, C. Huang, F. Xu, P. Pang, Z. Zhao, H. Shan, and F. Xiao. (2024). TMX2 potentiates cell viability of hepatocellular carcinoma by promoting autophagy and mitophagy. Autophagy 20: 2146-2163.